# Succinyl-CoA synthetase, GDP-forming
Organism: Sus scrofa
Source: CORUM 5.0

Subunits:
- SUCLG1
- SUCLG2